MNXR204223: reaction in the MetaNetX namespace

Reaction: 5'-deoxyadenosine + 4-Amino-2-methyl-5-phosphomethylpyrimidine + 2 H(+) + formate + CO + L-methionine = S-adenosyl-L-methionine + 5-amino-1-(5-phospho-D-ribosyl)imidazole
Mass and charge balanced.
Compounds:
- 5'-deoxyadenosine (MNXM1103313; chebi:17319), C10H13N5O3, charge 0, SMILES C[C@H]1O[C@@H](N2C=NC3=C2N=CN=C3N)[C@H](O)[C@@H]1O
- 4-Amino-2-methyl-5-phosphomethylpyrimidine (MNXM1560284; vmhM:4ampm), C6H8N3O4P, charge -2, SMILES [H]/N=C1\[N-]C(C)=NC=C1COP(=O)([O-])O
- H(+) (MNXM1; mnx:PROTON), H, charge 1, SMILES [H+]
- formate (MNXM39; chebi:15740), CHO2, charge -1, SMILES [H]C(=O)[O-]
- CO (MNXM726637; chebi:17245), CO, charge 0, SMILES [C-]#[O+]
- L-methionine (MNXM738804; chebi:57844), C5H11NO2S, charge 0, SMILES CSCC[C@H]([NH3+])C(=O)[O-]
- S-adenosyl-L-methionine (MNXM1363767; chebi:59789), C15H23N6O5S, charge 1, SMILES C[S+](CC[C@H]([NH3+])C(=O)[O-])C[C@H]1O[C@@H](N2C=NC3=C2N=CN=C3N)[C@H](O)[C@@H]1O
- 5-amino-1-(5-phospho-D-ribosyl)imidazole (MNXM1560556; vmhM:air), C8H12N3O7P, charge -2, SMILES NC1=CN=CN1C1O[C@@H](COP(=O)([O-])[O-])[C@H](O)[C@@H]1O

The same reaction in each source database:
- VMH AMPMS3: S-Adenosyl-L-methionine + 5-amino-1-(5-phospho-D-ribosyl)imidazole => 2 h + 5-Deoxyadenosine + L-methionine + Formate + 4-Amino-2-methyl-5-phosphomethylpyrimidine + carbon monoxide
